A KEGG ortholog group

## Reactions catalysed
- Long-chain acyl-[acyl-carrier protein] + 2 Reduced flavodoxin + 3 Oxygen <=> Pimeloyl-[acyl-carrier protein] + n-Alkanal + 2 Oxidized flavodoxin + 3 H2O (R10123)

## Pathways
- Biotin metabolism (map00780)
- Metabolic pathways (map01100)
- Biosynthesis of cofactors (map01240)

## Modules
- Biotin biosynthesis, BioI pathway, long-chain-acyl-ACP => pimeloyl-ACP => biotin (M00573)

## Functional classification
- KEGG Orthology (KO) > Brite Hierarchies > Protein families: metabolism > Cytochrome P450
- Enzymes > 1. Oxidoreductases > 1.14  Acting on paired donors, with incorporation or reduction of molecular oxygen > 1.14.14  With reduced flavin or flavoprotein as one donor, and incorporation of one atom of oxygen into the other donor > 1.14.14.46  this ortholog
- Cytochrome P450 > Cytochrome P450, bacteria type > CYP107 family

The ortholog described above: pimeloyl-[acyl-carrier protein] synthase
KEGG ortholog K16593
Symbol: bioI, CYP107H
EC: 1.14.14.46

## Genes in model organisms
- Bacillus subtilis subsp. subtilis 168: bioI

## Cross-references
- COG: COG2124

## References
- Bower S et al. Cloning, sequencing, and characterization of the Bacillus subtilis biotin biosynthetic operon. J Bacteriol 178:4122-30 (1996) PMID:8763940
- Stok JE and De Voss J. Expression, purification, and characterization of BioI: a carbon-carbon bond cleaving cytochrome P450 involved in biotin biosynthesis in Bacillus subtilis. Arch Biochem Biophys 384:351-60 (2000) doi:10.1006/abbi.2000.2067
- Lin S and Cronan JE. Closing in on complete pathways of biotin biosynthesis. Mol Biosyst 7:1811-21 (2011) doi:10.1039/c1mb05022b
